Pathway figure: “molecular switch” role of CREB in hippocampal‐dependent memory consolidation
Paper: Rescue of cAMP Response Element‐Binding Protein Signaling Reversed Spatial Memory Retention Impairments Induced by Subanesthetic Dose of Propofol. Hao Zhang, et al. CNS Neurosci Ther. 2013 Jul;19(7):484-493. PMC6493409, F1

Caption: An overview of the “molecular switch” role of CREB in hippocampal‐dependent memory consolidation. CREB phosphorylation can be caused by an increase in cAMP by excitatory neurotransmitters via GPCR (G protein coupled receptors); an increase in Ca2+ influx via activation of NMDA receptors and VDCC (voltage‐dependent calcium channels); or activation of RTK (receptor tyrosine kinase) pathway by BDNF. Activation of CREB signaling increases the gene expression of BDNF, Arc and c‐Fos which are then captured by active synapse to stabilize memory. Rolipram enhances CREB signaling through inhibition of type IV cyclic AMP phosphodiesterase (PDEIV).
